MNXR203287: reaction in the MetaNetX namespace

Reaction: 7beta,14,16-trihydroxyconfertifolin (MNXM1411842) + H(+) (MNXM1) + benzoate (MNXM217) = dideacetyl astellolide A (MNXM1411844) + H2O (WATER)
Mass and charge balanced.
Compounds:
- 7beta,14,16-trihydroxyconfertifolin (MNXM1411842; chebi:231784), C15H22O5, charge 0, SMILES C[C@]1(CO)CCC[C@]2(CO)C3=C(C[C@@H](O)[C@@H]12)C(=O)OC3
- H(+) (MNXM1; mnx:PROTON), H, charge 1, SMILES [H+]
- benzoate (MNXM217; chebi:16150), C7H5O2, charge -1, SMILES O=C([O-])C1=CC=CC=C1
- dideacetyl astellolide A (MNXM1411844; chebi:231786), C22H26O6, charge 0, SMILES C[C@]1(CO)CCC[C@]2(CO)C3=C(C[C@@H](OC(=O)C4=CC=CC=C4)[C@@H]12)C(=O)OC3
- H2O (WATER; mnx:WATER), H2O, charge 0, SMILES [H]O[H]

The same reaction in each source database:
- Rhea 81067: 7beta,14,16-trihydroxyconfertifolin + benzoate + H(+) = dideacetyl astellolide A + H2O
